Red-Menaquinol-8-Oxidoreductases (cpd28059) in ModelSEED biochemistry

MetaCyc Red-Menaquinol-8-Oxidoreductases

Formed in:
- FeS-Proteins-Reduced + Ox-Menaquinone-8-Oxidoreductases <=> FeS-Proteins + Red-Menaquinol-8-Oxidoreductases (rxn27992)
Consumed in:
- Cytochromes-B + Red-Menaquinol-8-Oxidoreductases <=> Cytochromes-B-Reduced + Ox-Menaquinone-8-Oxidoreductases (rxn20186)